MNXR162121: Phospholipase D (16:1(9Z)/14:0) (phosphatidylcholine)

Reaction: 1-9-hexadecenoyl-2-tetradecanoyl-sn-glycerol-3-phosphate (MNXM1093533) + choline (MNXM90) = Phosphatidylcholine(16:1(9Z)/14:0) (MNXM1093733) + H2O (WATER)
Not balanced or not checked.
Compounds:
- 1-9-hexadecenoyl-2-tetradecanoyl-sn-glycerol-3-phosphate (MNXM1093533; biggM:pa1619Z140)
- choline (MNXM90; chebi:15354), C5H14NO, charge 1, SMILES C[N+](C)(C)CCO
- Phosphatidylcholine(16:1(9Z)/14:0) (MNXM1093733; biggM:pc1619Z140)
- H2O (WATER; mnx:WATER), H2O, charge 0, SMILES [H]O[H]

The same reaction in each source database:
- BiGG PLDPC_HDE_MYRS_c (Phospholipase D (16:1(9Z)/14:0) (phosphatidylcholine)): Choline C5H14NO + H+ + 1-9-hexadecenoyl-2-tetradecanoyl-sn-glycerol-3-phosphate = H2O H2O + Phosphatidylcholine(16:1(9Z)/14:0)
